Immp2l: innate immunity interactions
Curated in InnateDB. Organism: Mus musculus.

- Zfp322a interacts with Immp2l (physical association; Immp2l dna). chromatin immunoprecipitation array, embryonic stem cell line, PMID 24550733